7(8),7'(8')-tetrahydroisojusticidin B (cpd31540) in ModelSEED biochemistry

formula C21H20O6, charge 0, mass 368.385; SMILES COc1ccc2c(c1OC)C(c1ccc3c(c1)OCO3)C1C(=O)OCC1C2; InChIKey HGOULPVLENVPRT-UHFFFAOYSA-N

MetaCyc CPD-20990

Consumed in:
- 7(8),7'(8')-tetrahydroisojusticidin B => Matairesinol (rxn40991)
- NAD + 7(8),7'(8')-tetrahydroisojusticidin B <=> NADH + H+ + 7(8)-dihydroisojusticidin B (rxn46882)